superpathway of pyridoxal 5'-phosphate biosynthesis and salvage

11 reactions in ModelSEED biochemistry, ordered through shared intermediates.

1. ATP:pyridoxal 5'-phosphotransferase (rxn00124): ATP + Pyridoxal <=> ADP + Pyridoxal phosphate + H+. EC 2.7.1.35; dG'0 -3.4 +/- 0.5 kcal/mol (eQuilibrator)
2. D-erythrose 4-phosphate:NAD+ oxidoreductase (rxn01331): H2O + NAD + D-Erythrose4-phosphate => NADH + 2 H+ + 4-Phosphoerythronate. EC 1.2.1.72; dG'0 -10.0 +/- 0.7 kcal/mol (eQuilibrator)
3. 4-phospho-D-erythronate:NAD+ 2-oxidoreductase (rxn02939): NAD + 4-Phosphoerythronate <=> NADH + H+ + 2-Oxo-3-hydroxy-4-phosphobutanoate. EC 1.1.1.290; dG'0 6.4 +/- 0.3 kcal/mol (eQuilibrator)
4. 3PHP transaminase (rxn20631): L-Glutamate + 2-Oxo-3-hydroxy-4-phosphobutanoate <=> 2-Oxoglutarate + 4-(Phosphonooxy)-L-threonine. EC 2.6.1.52; dG'0 2.3 +/- 0.5 kcal/mol (eQuilibrator)
5. RXN-13179.c (rxn23444): NAD + 4-(Phosphonooxy)-L-threonine <=> NADH + CO2 + 3-Amino-2-oxopropyl phosphate. EC 1.1.1.262
6. pyridoxine 5'-phosphate synthase (rxn04070): 1-deoxy-D-xylulose5-phosphate + 3-Amino-2-oxopropyl phosphate => 2 H2O + Phosphate + H+ + Pyridoxine phosphate. EC 2.6.99.2
7. Pyridoxine 5-phosphate:oxygen oxidoreductase (rxn00209): O2 + Pyridoxine phosphate => Pyridoxal phosphate + H2O2. EC 1.4.3.5
8. ATP:pyridoxine 5'-phosphotransferase (rxn01396): ATP + Pyridoxol <=> ADP + H+ + Pyridoxine phosphate. EC 2.7.1.-, 2.7.1.35; dG'0 -2.1 +/- 0.6 kcal/mol (eQuilibrator)
9. ATP:pyridoxal 5'-phosphotransferase (rxn01807): ATP + PM <=> ADP + H+ + Pyridoxamine phosphate. EC 2.7.1.35; dG'0 -2.6 +/- 0.7 kcal/mol (eQuilibrator)
10. Pyridoxamine-5'-phosphate:oxygen oxidoreductase (deaminating) (rxn00208): H2O + O2 + Pyridoxamine phosphate => NH3 + Pyridoxal phosphate + H2O2. EC 1.4.3.5
11. 1-Deoxy-D-xylulose-5-phosphate pyruvate-lyase (carboxylating) (rxn03909): Pyruvate + H+ + Glyceraldehyde3-phosphate <=> CO2 + 1-deoxy-D-xylulose5-phosphate. EC 2.2.1.7; dG'0 -8.1 +/- 1.3 kcal/mol (Group contribution)

Classes: Vitamin B6 Biosynthesis; Vitamin Biosynthesis; Cofactor, Prosthetic Group, Electron Carrier, and Vitamin Biosynthesis

Contains: pyridoxal 5'-phosphate biosynthesis I; pyridoxal 5'-phosphate salvage I